MNXR114470: protein-Npi-phospho-L-histidine:cellobiose 6'-O-phosphotransferase

Reaction: 6-phospho-beta-D-glucosyl-(1->4)-beta-D-glucose + Protein histidine = D-cellobiose + Protein N(pi)-phospho-L-histidine
Mass and charge balanced.
EC numbers: 2.7.1.205 (protein-N(pi)-phosphohistidine--D-cellobiose phosphotransferase)

The same reaction in each source database:
- KEGG R11172 (protein-Npi-phospho-L-histidine:cellobiose 6'-O-phosphotransferase): Protein N(pi)-phospho-L-histidine + Cellobiose <=> Protein histidine + 6-Phospho-beta-D-glucosyl-(1,4)-D-glucose
